Text mining of the figure suggests these Homo sapiens genes: TRADD, MLKL, RIPK3, NLRP3, NEK7, GSDMD, GSDME, GPX4
Text mining of the figure suggests these Mus musculus genes: Tradd, lla, Mlkl, Ripk3, Nlrp3, Nek7, Gsdmd, Gsdme, Gpx4

Caption: The molecular signaling mechanisms and pathways of pyroptosis, necroptosis, and ferroptosis in cardiac cells. Necroptosis can be triggered by RIPK3 and RIPK1, which recruit MLKL to form the necrosome. The caspase-1 induced classical inflammasome pathway, caspase-4, caspase-5, and caspase-11 induced non-classical pathways, and caspase-3 and caspase-8 induced alternative pathways can trigger pyroptosis. Ferroptosis can be activated by iron accumulation and low levels of GSH-induced lipid peroxidation.
Paper: Non-coding RNAs in necroptosis, pyroptosis, and ferroptosis in cardiovascular diseases. Yuxi Cai, et al. Front Cardiovasc Med. 2022;9:909716. PMC9386081, F1
Pathway figure: Non-coding RNAs in necroptosis, pyroptosis, and ferroptosis in cardiovascular diseases
